Pathway figure: Intravascular release and mechanism of pH-responsive TwHF nanocarrier
Paper: A comprehensive overview of triptolide utilizing nanotechnology and its potential applications in prostate diseases. Tongyin Yan, et al. Front Pharmacol. 2025;16(NA). PMC12208858, F2
Text mining of the figure suggests these Homo sapiens genes: TNF, STAT3, VCAM1, ICAM2

Caption: Intravascular release and mechanism of pH-responsive TwHF nanocarrier. Folate-conjugated F127, pH-sensitive peptides, and TwHF were co-assembled to construct a pH-responsive nanocarrier for the drug TwHF. In the in vivo environment, the TwHF nanoparticles are transported to inflammatory areas via blood vessels, where they disassemble due to the reduced pH at these sites. This process facilitates the release of TPL, allowing it to exert its anti-inflammatory and anti-tumor activities at the targeted locations. At inflammatory sites, TwHF exhibits various mechanisms of action on different cell types: it is absorbed by endothelial cells, inhibiting the release of adhesion factors VCAM-1 and ICAM-2 through the inhibition of the IKK signaling pathway, thereby reducing the adhesion of these factors to endothelial cells. In Th17 cells, it suppresses the transcription and translation of the pro-inflammatory factors IL-17 and the chemokine MMP-9 by inhibiting the SMADs and RORγT signaling pathways. In macrophages, TwHF promotes the differentiation of macrophages into M1 macrophages by inhibiting the JAK, STAT1, MyD88, and NF-kB signaling pathways. Concurrently, it enhances the activation of the JAK, STAT3, and STAT6 signaling pathways through the promotion of PPAR-γ signaling, further facilitating the differentiation of macrophages into M2 macrophages. In inflammatory cells, TwHF can inhibit the synthesis of pro-inflammatory cytokines and proteins by targeting IKKs, NF-kB (P65), and TAK1 signaling pathways, and by interfering with the translation program of RNA polymerase II
